Putrescine degradation in Enterobacter sp. (strain 638)

Class: Amine and polyamine degradation

Sub-pathway: 4-aminobutanal from putrescine (transaminase route)
Step 1 of 1: Putrescine aminotransferase, gene patA (Ent638_3528), UniProt A4WEQ6, EC 2.6.1.82, 2.6.1.29
  an alkane-alpha,omega-diamine + 2-oxoglutarate => an omega-aminoaldehyde + L-glutamate [RHEA:18217]
  putrescine + 2-oxoglutarate => 1-pyrroline + L-glutamate + H2O [RHEA:12268]
  cadaverine + 2-oxoglutarate => 5-aminopentanal + L-glutamate [RHEA:61624]
  Cofactors: pyridoxal 5'-phosphate
  Evidence for the pathway: by sequence model

Sub-pathway: 4-aminobutanoate from 4-aminobutanal
Step 1 of 1: Gamma-aminobutyraldehyde dehydrogenase, gene patD (Ent638_2124), UniProt A4WAR9, EC 1.2.1.19, 1.2.1.-
  4-aminobutanal + NAD(+) + H2O => 4-aminobutanoate + NADH + 2 H(+) [RHEA:19105]
  5-aminopentanal + NAD(+) + H2O => 5-aminopentanoate + NADH + 2 H(+) [RHEA:61632]
  Function: Catalyzes the oxidation 4-aminobutanal (gamma-aminobutyraldehyde) to 4-aminobutanoate (gamma-aminobutyrate or GABA). This is the second step in one of two pathways for putrescine degradation, where putrescine is converted into 4-aminobutanoate via 4-aminobutanal. Also functions as a 5-aminopentanal dehydrogenase in a a L-lysine degradation pathway to succinate that proceeds via cadaverine, glutarate and L-2-hydroxyglutarate.
  Evidence for the pathway: by sequence model
